MNXR177509: RXN-9595.c

Reaction: Rifamycin-Cyc-Pentaketide-Acps (MNXM12892) = tetraketide-[rifamycin PKS] (MNXM12893)
Not balanced or not checked.
Compounds:
- Rifamycin-Cyc-Pentaketide-Acps (MNXM12892; seedM:cpd28116), C32H43N4O14PS*2, charge 0, SMILES [*][NH2+][C@@H](COP(=O)([O-])OCC(C)(C)[C@@H](O)C(=O)NCCC(=O)NCCSC(=O)C(C)/C=C(\C)C(=O)C1=C(O)C(C)C(O)C2=C1C(=O)C=C(N)C2=O)C([*])=O
- tetraketide-[rifamycin PKS] (MNXM12893; metacycM:Rifamycin-Tetraketide-Acps), C29H42N4O13PS*2, charge -1, SMILES [*]N[C@@H](COP(=O)([O-])OCC(C)(C)[C@@H](O)C(=O)NCCC(=O)NCCSC(=O)C(C)C(=O)CC(=O)C(C)C(O)C1=CC(O)=CC(N)=C1)C([*])=O

The same reaction in each source database:
- ModelSEED rxn25688 (RXN-9595.c): Rifamycin-Tetraketide-Acps = Rifamycin-Cyc-Pentaketide-Acps
